Pathway: malonyl-CoA biosynthesis
Organism: Agrobacterium fabrum (strain C58 / ATCC 33970) (Agrobacterium tumefaciens (strain C58))

Class: Lipid metabolism

Sub-pathway: malonyl-CoA from acetyl-CoA
Step 1 of 1: Acetyl-coenzyme A carboxylase carboxyl transferase subunit alpha, gene accA (Atu3630), UniProt Q8U9U5, EC 2.1.3.15
  N(6)-carboxybiotinyl-L-lysyl-[protein] + acetyl-CoA = N(6)-biotinyl-L-lysyl-[protein] + malonyl-CoA [RHEA:54728]
  Location: Cytoplasm
  Function: Component of the acetyl coenzyme A carboxylase (ACC) complex. First, biotin carboxylase catalyzes the carboxylation of biotin on its carrier protein (BCCP) and then the CO(2) group is transferred by the carboxyltransferase to acetyl-CoA to form malonyl-CoA.
  Evidence for the pathway: by sequence model
Step 1 of 1: Acetyl-coenzyme A carboxylase carboxyl transferase subunit beta, gene accD (Atu0020), UniProt A9CKT0, EC 2.1.3.15
  N(6)-carboxybiotinyl-L-lysyl-[protein] + acetyl-CoA = N(6)-biotinyl-L-lysyl-[protein] + malonyl-CoA [RHEA:54728]
  Location: Cytoplasm
  Evidence for the pathway: by sequence model
